Developmental signaling pathway architectures sense, process and control ligands in space and time
Communication codes in developmental signaling pathways. Pulin Li, et al. Development. 2019 Jun 15;146(12):dev170977. PMC6602343, F1

Developmental signaling pathway architectures sense, process and control ligands in space and time. (A) Major developmental signaling pathways use diverse architectures to control cell-cell communication. In these pathways, ligand-receptor interactions activate intracellular effectors, which then regulate target gene expression. Intracellular signaling activity also induces a myriad of feedback loops to further modulate the signal processing capability of the pathway. TF, transcription factor. (B) At the single cell level, pathways can sense the molecular identity and concentration of individual ligands, the relative concentrations of multiple ligands (combinations) or the temporal dynamics of ligand concentrations. (C) At the tissue level, signaling pathways can actively modulate the distribution of extracellular ligands and intracellular signal perception in space and time. This spatio-temporal control occurs through direct ligand-receptor interactions, secreted inhibitors or modulators, and feedback loops (arrows inside each cell). The ruler and clock represent the spatial and temporal scales of signaling activity in morphogen gradients. Understanding the relationships between pathway architecture (A) and signal processing (B,C) is a fundamental challenge.

Automatic matches of the figure's words to Homo sapiens gene names (unchecked): EGF, GSK3B, SMO, TF, CTNNB1
